Organism: Homo sapiens
Source: DIANA-TarBase

Experimentally supported targets (61):
MMP14, KLF10, VEGFA, AXL, DCAF12, SERTAD3, ARHGEF28, DST, PXDN, SYVN1, ABCB6, COL5A1, VPS28, COLGALT1, CAPNS1, B4GALT5, MAP4K3, CCT6A, EGR2, ZBTB38, MBNL1, CDK5RAP2, CAST, HSPA8, SIK2,
PRPF19, IARS1, TRIB3, NCKAP5L, ACTB, PGAP4, SEC23B, FGFRL1, RPS6KC1, CYTH3, FBN2, CNN3, ZNF580, TNRC6B, HAS2, FGF2, SARS1, CACUL1, ZNF318, CCND1, FOSL2, SH3PXD2B, HJURP, CPPED1, FILIP1L,
TNFRSF11B, EMP1, LIMK1, SPIN1, SYNE2, DLGAP4, SLC35F5, PALM2AKAP2, SAP30BP, TNFSF15, TPT1

microRNA: hsa-miR-147a
